Organism: Homo sapiens
Category: Drug Action

Compounds and other labels in the diagram:
Lidocaine

Pathway: Lidocaine Drug Metabolism Action Pathway (PW144409)